Sulfiredoxin (SRX1, YKL086W, UniProt P36077); also called Sulphiredoxin

Organism: Saccharomyces cerevisiae S288C
EC: 1.8.98.2
Location: Cytoplasm. Nucleus
General function: Involved in DNA binding
Specific function: Contributes to oxidative stress resistance by reducing cysteine-sulfinic acid formed under exposure to oxidants in the peroxiredoxin TSA1. May catalyze the reduction in a multi-step process by acting both as a specific phosphotransferase and as thioltransferase

Metabolites
Adenosine triphosphate; phosphate; ADP

Gene Ontology
Function: binding; oxidoreductase activity; nucleic acid binding; oxidoreductase activity, acting on a sulfur group of donors; DNA binding; sulfiredoxin activity; catalytic activity
Process: oxidation reduction; metabolic process

References
PMID 8196765, PMID 17322287, PMID 14562095, PMID 14562106, PMID 14586471